MNXR153937: Formation of 3-Hydroxy-Isovalerate

Reaction: 3-hydroxyisovaleryl-CoA + H2O = 3-hydroxyisovaleric acid + CoA
Mass and charge balanced.
Compounds:
- 3-hydroxyisovaleryl-CoA (MNXM1104561; chebi:62555), C26H40N7O18P3S, charge -4, SMILES CC(C)(O)CC(=O)SCCNC(=O)CCNC(=O)[C@H](O)C(C)(C)COP(=O)([O-])OP(=O)([O-])OC[C@H]1O[C@@H](N2C=NC3=C2N=CN=C3N)[C@H](O)[C@@H]1OP(=O)([O-])[O-]
- H2O (WATER; mnx:WATER), H2O, charge 0, SMILES [H]O[H]
- 3-hydroxyisovaleric acid (MNXM36533; chebi:37084), C5H10O3, charge 0, SMILES CC(C)(O)CC(=O)O
- CoA (MNXM727276; chebi:57287), C21H32N7O16P3S, charge -4, SMILES CC(C)(COP(=O)([O-])OP(=O)([O-])OC[C@H]1O[C@@H](N2C=NC3=C2N=CN=C3N)[C@H](O)[C@@H]1OP(=O)([O-])[O-])[C@@H](O)C(=O)NCCC(=O)NCCS

The same reaction in each source database:
- BiGG 3HIVAcm (Formation of 3-Hydroxy-Isovalerate): Coenzyme A + H+ + 3-Hydroxyisovaleric Acid = H2O H2O + 3-Hydroxyisovaleryl Coenzyme A
- VMH 3HIVAcm: Water + 3-hydroxyisovalerylcoa => h + Coenzyme A + 3-Hydroxyisovaleric Acid
